MNXR206376: reaction in the MetaNetX namespace

Reaction: 1D-myo-inositol 1-phosphate (MNXM1364687) + diglyceride (MNXM1560580) = 1-phosphatidyl-1D-myo-inositol(1-) (MNXM1564054) + H2O (WATER)
Not balanced or not checked.

The same reaction in each source database:
- VMH PIPLC: Water + 1-phosphatidyl-1D-myo-inositol(1-) => h + diglyceride + 1D-myo-inositol 1-phosphate(2-)
- VMH PIPLCn: Water + 1-phosphatidyl-1D-myo-inositol(1-) => h + diglyceride + 1D-myo-inositol 1-phosphate(2-)
